Decrease, GLI1/2 target gene expression
Key event 2040, AOP-Wiki

Level of organisation: Cellular
Cell type: cell
Component: process gene expression (GO:0010467), object zinc finger protein GLI1 (PR:000008026), action decreased
Component: process gene expression (GO:0010467), object zinc finger protein GLI2 (PR:000008027), action decreased
Upstream events: Decrease, GLI1/2 translocation to nucleus
Downstream events: Decrease, Sonic Hedgehog second messenger production; Apoptosis
Life stages: All life stages
Sex: Unspecific

Part of:
- Antagonism of Smoothened receptor leading to orofacial clefting (AOP 460, as key event)
- Decrease, GLI1/2 target gene expression leads to orofacial clefting (AOP 491, as molecular initiating event)
- Decrease, cholesterol synthesis leads to orofacial clefting (AOP 502, as key event)

How it works:
The Glioma-associated onocogene (GLI) family of zinc finger transcription factors (Gli1, Gli2, Gli3) are the primarily downstream effectors of the Hedgehog (HH) signaling cascade. When HH ligand binds to Patched (PTCH), its’ inhibition on SMO is relieved. SMO is then able to accumulate to the tip of primary cilium in its’ active form (Corbit, Aanstad et al. 2005, Rohatgi, Milenkovic et al. 2007, Kim, Kato et al. 2009). SMO causes the GLI family to become dislodged from their complex with the negative regulator of HH signaling, Suppressor of Fused (Sufu) (Kogerman, Grimm et al. 1999, Pearse, Collier et al. 1999, Stone, Murone et al. 1999, Tukachinsky, Lopez et al. 2010). The GLI-Sufu complex maintains retention of Gli in the cytosol allowing for exposure to phosphorylation via protein kinase A (PKA) which inhibits downstream signal transduction (Tuson, He et al. 2011). When SMO is activated the GLI2/3-Sufu complex is dismantled allowing for retrograde transport of GLI back into the nucleus (Kim, Kato et al. 2009). Following translocation into the nucleus, the GLI family of transcription factors initiates transcription of a variety of genes. The genes transcribed by activation of the SHH pathway are cell type dependent but commonly include GLI1 and PTCH1 (Stamataki, Ulloa et al. 2005, Cohen, Kicheva et al. 2015, Tickle and Towers 2017). During development of the neural tube SHH is associated with NKX6.1, OLIG2, NKX2.2 and the FOXA2 genes (Vokes, Ji et al. 2007, Kutejova, Sasai et al. 2016). Other genes have are known targets of GLI transcription include PTCH2, HHIP1, MYCN, CCND1, CCND2, BCL2, CFLA, FOXF1, FOXFL1, PRDM1, JAG2, GREM1, FOXB2, FOXA2, FOXB2, FOXC1, FOXC2, FOXD1, FOXE1, FOXF1, FOXF2, FOXL1 and follistatin (Katoh and Katoh 2009, Everson, Fink et al. 2017).

How it is measured or detected:
- Changes in gene expression can be measured using serial analysis of gene expression (SAGE), rapid analysis of gene expression (RAGE), RT-PCR, Northern/Southern blotting, differential display, and DNA microarray assay (Kirby, Heath et al. 2007).

Taxonomic applicability:
• Sex- The GLI family of transcription factors is present in both male and females and differences in gene expression have not been demonstrated.
• Life stages- The Hedgehog pathway with the main transcription factors of GLI1/2 can be active during all stages of life. It is a major pathway in embryonic development. Aberrant activation of HH signaling is known to cause cancer (Dahmane, Lee et al. 1997, Kimura, Stephen et al. 2005). For these reasons all stages of life are of relevance.
• Taxonomic-HH signaling including the GLI transcription factors is present in vertebrates and some invertebrates including flies (Denef, Neubüser et al. 2000, Huangfu and Anderson 2005)

References:
Cohen, M., A. Kicheva, A. Ribeiro, R. Blassberg, K. M. Page, C. P. Barnes and J. Briscoe (2015). "Ptch1 and Gli regulate Shh signalling dynamics via multiple mechanisms." Nature Communications 6(1): 6709.
Corbit, K. C., P. Aanstad, V. Singla, A. R. Norman, D. Y. R. Stainier and J. F. Reiter (2005). "Vertebrate Smoothened functions at the primary cilium." Nature 437(7061): 1018-1021.
Dahmane, N., J. Lee, P. Robins, P. Heller and A. Ruiz i Altaba (1997). "Activation of the transcription factor Gli1 and the Sonic hedgehog signalling pathway in skin tumours." Nature 389(6653): 876-881.
Denef, N., D. Neubüser, L. Perez and S. M. Cohen (2000). "Hedgehog induces opposite changes in turnover and subcellular localization of patched and smoothened." Cell 102(4): 521-531.
Everson, J. L., D. M. Fink, J. W. Yoon, E. J. Leslie, H. W. Kietzman, L. J. Ansen-Wilson, H. M. Chung, D. O. Walterhouse, M. L. Marazita and R. J. Lipinski (2017). "Sonic hedgehog regulation of Foxf2 promotes cranial neural crest mesenchyme proliferation and is disrupted in cleft lip morphogenesis." Development 144(11): 2082-2091.
Huangfu, D. and K. V. Anderson (2005). "Cilia and Hedgehog responsiveness in the mouse." Proc Natl Acad Sci U S A 102(32): 11325-11330.
Katoh, Y. and M. Katoh (2009). "Hedgehog target genes: mechanisms of carcinogenesis induced by aberrant hedgehog signaling activation." Curr Mol Med 9(7): 873-886.
Kim, J., M. Kato and P. A. Beachy (2009). "Gli2 trafficking links Hedgehog-dependent activation of Smoothened in the primary cilium to transcriptional activation in the nucleus." Proc Natl Acad Sci U S A 106(51): 21666-21671.
Kimura, H., D. Stephen, A. Joyner and T. Curran (2005). "Gli1 is important for medulloblastoma formation in Ptc1+/- mice." Oncogene 24(25): 4026-4036.
Kirby, J., P. R. Heath, P. J. Shaw and F. C. Hamdy (2007). Gene Expression Assays. Advances in Clinical Chemistry, Elsevier. 44: 247-292.
Kogerman, P., T. Grimm, L. Kogerman, D. Krause, A. B. Undén, B. Sandstedt, R. Toftgård and P. G. Zaphiropoulos (1999). "Mammalian suppressor-of-fused modulates nuclear-cytoplasmic shuttling of Gli-1." Nat Cell Biol 1(5): 312-319.
Kutejova, E., N. Sasai, A. Shah, M. Gouti and J. Briscoe (2016). "Neural Progenitors Adopt Specific Identities by Directly Repressing All Alternative Progenitor Transcriptional Programs." Dev Cell 36(6): 639-653.
Pearse, R. V., 2nd, L. S. Collier, M. P. Scott and C. J. Tabin (1999). "Vertebrate homologs of Drosophila suppressor of fused interact with the gli family of transcriptional regulators." Dev Biol 212(2): 323-336.
Rohatgi, R., L. Milenkovic and M. P. Scott (2007). "Patched1 regulates hedgehog signaling at the primary cilium." Science 317(5836): 372-376.
Stamataki, D., F. Ulloa, S. V. Tsoni, A. Mynett and J. Briscoe (2005). "A gradient of Gli activity mediates graded Sonic Hedgehog signaling in the neural tube." Genes Dev 19(5): 626-641.
Stone, D. M., M. Murone, S. Luoh, W. Ye, M. P. Armanini, A. Gurney, H. Phillips, J. Brush, A. Goddard, F. J. de Sauvage and A. Rosenthal (1999). "Characterization of the human suppressor of fused, a negative regulator of the zinc-finger transcription factor Gli." J Cell Sci 112 ( Pt 23): 4437-4448.
Tickle, C. and M. Towers (2017). "Sonic Hedgehog Signaling in Limb Development." Front Cell Dev Biol 5: 14.
Tukachinsky, H., L. V. Lopez and A. Salic (2010). "A mechanism for vertebrate Hedgehog signaling: recruitment to cilia and dissociation of SuFu-Gli protein complexes." J Cell Biol 191(2): 415-428.
Tuson, M., M. He and K. V. Anderson (2011). "Protein kinase A acts at the basal body of the primary cilium to prevent Gli2 activation and ventralization of the mouse neural tube." Development 138(22): 4921-4930.
Vokes, S. A., H. Ji, S. McCuine, T. Tenzen, S. Giles, S. Zhong, W. J. Longabaugh, E. H. Davidson, W. H. Wong and A. P. McMahon (2007). "Genomic characterization of Gli-activator targets in sonic hedgehog-mediated neural patterning." Development 134(10): 1977-1989.